# ywdI to ywdK operon

Organism: Bacillus subtilis 168
Source: SubtiWiki

Genes in order:
1. ywdI (BSU_37950): unknown
2. ywdJ (BSU_37940): unknown
3. ywdK (BSU_37930): unknown

Repressed by: tnrA
